Organism: Escherichia coli K-12 MG1655
EC: 3.1.-.-
Location: Cytoplasmic
General function: Involved in endonuclease activity
Specific function: Deamination of 5-methylcytosine in DNA results in T/G mismatches. If unrepaired, these mismatches can lead to C-to-C transition mutations. The very short patch (VSP) repair process in E.coli counteracts the mutagenic process by repairing the mismatches in favor of the G-containing strand. This enzyme is an endonuclease that nicks double-stranded DNA within the sequence CT(AT)GN or NT(AT)GG next to the thymidine residue that is mismatched to 2'-deoxyguanosine. The incision is mismatch- dependent and strand-specific

Gene Ontology
Function: binding; catalytic activity; DNA binding; endonuclease activity; hydrolase activity; hydrolase activity, acting on ester bonds; nuclease activity; nucleic acid binding
Process: cellular macromolecule metabolic process; DNA metabolic process; DNA repair; macromolecule metabolic process; metabolic process; mismatch repair

References
PMID 9278503, PMID 10871403, PMID 2527357, PMID 16738553, PMID 1944537, PMID 9097040, PMID 2198248, PMID 10612397, PMID 10360178

Protein: Very short patch repair protein (vsr, b1960, UniProt P09184); also called DNA mismatch endonuclease, V.EcoKDcm, Vsr mismatch endonuclease